Glycan: (Glc)3 (GlcNAc)1 (Man)11
KEGG glycan G03946

[Properties]
Mass: 2491.2
Composition: (Glc)3 (GlcNAc)1 (Man)11

[Cross-references]
CCSD
GlyTouCan: G40807AU
JCGGDB: JCGG-STR010580
